Regulon: XylR regulon
Species: Rhizobium leguminosarum bv. viciae 3841
Database: RegPrecise 3
Biological process: Xylose utilization
Effector: Xylose
Regulator family: ROK
Regulator locus tag: RL3623
Regulog: XylR - Rhizobiales
Regulator type: Transcription factor
Regulation mode: repressor
Size: 4 genes in 2 operons
Method: comparative genomics reconstruction; positions are relative to the first gene's start codon

Regulated operons:
- xylR. Site: TTTTTCTCGACAGTCGAGAAATT at -144 (score 5.1). Genes: xylR (RL3623): Xylose repressor XylR, ROK family.
- xylF-xylH-xylG. Site: AATTTCTCGACTGTCGAGAAAAA at -106 (score 5.1). Genes: xylF (RL3624): Xylose ABC transporter, periplasmic xylose-binding protein XylF; xylH (RL3625): Xylose ABC transporter, permease protein XylH; xylG (RL3626): Xylose ABC transporter, ATP-binding protein XylG.
